Type: protein
Organism: Homo sapiens

Targets:
1. [this protein] is a component of Nucleolar ribonuclease P complex (complex). PMID 30454648
2. [this protein] is a component of Ribonuclease MRP complex (complex). PMID 40413743

Regulator: POP7
Identifier: O75817
Protein name: Ribonuclease P protein subunit p20